TPSB2 (tryptase beta 2 (gene/pseudogene))
Signalling relations curated in SPIKE. Organism: Homo sapiens.

- Interacts with: NCK1 [PMID 17474147]; PIK3R1 [PMID 17474147]